Pathway figure: DIETARY HYPERGLYCEMIA, GLYCEMIC INDEX AND METABOLIC RETINAL DISEASES
Paper: DIETARY HYPERGLYCEMIA, GLYCEMIC INDEX AND METABOLIC RETINAL DISEASES. Chung-Jung Chiu, et al. Prog Retin Eye Res. ;30(1):18-53. PMC4005015
Candidate Homo sapiens genes, from OCR of the figure and alias matching: EPAS1, PRKCQ, PRKCZ, PRKCH, HIF1A, PDK1, PRKCA, VHL, NFKB1, PDHB, DLAT, PDHX, DLD, PDHA1, PDHA2, IL18, TNF, LDHA, PRKCI, PRKCB, PRKCG, PRKCE, ARNT, ARNT2, PRKCD, PRKD3, HIF3A

Caption: Fig. 9a. Normaxic, hyperglycemic HIF pathway. In normoxia, hyperglycemic PKC activation, AGEs formation, mitochondrial ROS, and proinflammatory cytokines (e.g. IL-1β and TNF-α) decreases the degradation (through impairing proteasomal system) and/or increases the expression of HIF (through activating NF-κB). The elevated cytoplasmic HIF proteins may switch glucose metabolism from aerobic respiration to fermentation giving rise to lactate accumulation (also see ). The hyperglycemia-induced excess cytosolic HIF proteins may also lead to increased autophagy, while the lysosomal proteases are impaired by hyperglycemia. The combination of the two effects may also results in the accumulation of lysosomal lipofuscin. In addition, the excess cytosolic HIF proteins, such as an ubiquitinated form of HIF-1α induced by TNF-α, can also transactivate HIF-inducible genes (also see Fig 9b). However, under hypoxia the hyperglycemia-induced HIF protein is more stable.Fig. 9b. Hypoxic, hyperglycemic HIF pathway. In hypoxia, the transactivation activity of HIF is turned on because both oxygen sensors, PHD and FIH, become inactive. This eliminates proteasomal degradation of HIF proteins. The HIF proteins are further stabilized by hypoxia-induced HSP90 and bind to the HREs in the promoter or enhancer region of HIF-inducible genes to transactivate the transcriptions of the genes. The HIF pathway consists of many HIF-inducible genes, which encode a wide range of proteins, including RAGE, glycolytic enzymes, GLUTs, Epo, and VEGF. The hyperglycemic, hypoxic HIF pathway may be enhanced by hyperglycemic AGE formation and PKC activation, which can activate RAGE signaling cascades and increase HIF expression. Furthermore, in adaptation of lower efficiency of ATP generation from fermentation, the activation of GLUTs and glycolytic enzymes increase glucose uptake and up-regulate the glycolysis pathway (also see ). Therefore, in hyperglycemic, hypoxic conditions the HIF pathway may further deteriorate the four glycolysis-associated pathways and lactate accumulation in the cytoplasm. Furthermore, the hyperglycemia-induced excess cytosolic HIF proteins may also enhance autophage, while the lysosomal system is impaired by hyperglycemia. Together, they may also result in the accumulation of lysosomal lipofuscin. In addition, hyperglycemia-induced proinflammatory cytokines (e.g. IL-1β and TNF-α) can further enhance the HIF pathway.
